Organism: Prochlorococcus marinus (strain MIT 9515)

Member: Elongation factor P, gene efp (P9515_00251), UniProt A2BTX3
  Location: Cytoplasm
  Function: Involved in peptide bond synthesis. Stimulates efficient translation and peptide-bond synthesis on native or reconstituted 70S ribosomes in vitro. Probably functions indirectly by altering the affinity of the ribosome for aminoacyl-tRNA, thus increasing their reactivity as acceptors for peptidyl transferase.
  Evidence for the pathway: by sequence model

Pathway: polypeptide chain elongation (protein biosynthesis) in Prochlorococcus marinus (strain MIT 9515).
